Causal activity model. Organism: Saccharomyces cerevisiae S288C.

1. histone H3K36me3 reader activity, enabled by EAF3 [direct assay: PMID 16364921]
   input: HHT1 [PMID 16364921]; HHT2 [PMID 16364921]

Gene products: EAF3, HHT1, HHT2

Model: enabled by EAF3 Scer